Iron-sulfur cluster biosynthesis in Pseudomonas savastanoi pv. phaseolicola (strain 1448A / Race 6) (Pseudomonas syringae pv. phaseolicola (strain 1448A / Race 6))

Class: Cofactor biosynthesis

Member: Cysteine desulfurase IscS, gene iscS (PSPPH_1309), UniProt Q48M05, EC 2.8.1.7
  (sulfur carrier)-H + L-cysteine = (sulfur carrier)-SH + L-alanine [RHEA:43892]
  Cofactors: pyridoxal 5'-phosphate
  Location: Cytoplasm
  Function: Master enzyme that delivers sulfur to a number of partners involved in Fe-S cluster assembly, tRNA modification or cofactor biosynthesis. Catalyzes the removal of elemental sulfur atoms from cysteine to produce alanine. Functions as a sulfur delivery protein for Fe-S cluster synthesis onto IscU, an Fe-S scaffold assembly protein, as well as other S acceptor proteins.
  Evidence for the pathway: by sequence model
